Type: synthetic organic, approved drug

Targets:
c-ros oncogene 1, receptor tyrosine kinase [ROS1] (inhibitor, inhibition; pIC50 9.7; human; PMID 31399568)
neurotrophic receptor tyrosine kinase 1 [NTRK1] (inhibitor, inhibition; pIC50 9.2; human; PMID 31399568)
neurotrophic receptor tyrosine kinase 2 [NTRK2] (inhibitor, inhibition; pIC50 8.6; human; PMID 31399568)
neurotrophic receptor tyrosine kinase 3 [NTRK3] (inhibitor, inhibition; pIC50 9.0; human; PMID 31399568)

Ligand: taletrectinib